PPAPDC1A, phosphatidic acid phosphatase type 2 domain containing 1A (Macaca mulatta)
============================================================

Lipid-related gene in the LIPID MAPS Proteome Database (LMP014658). Gene ID 704483. UniProt H9FQX3.

Synonyms: PPAPDC1;
Alternate names: phosphatidate phosphatase PPAPDC1A; phosphatidic acid phosphatase type 2 domain containing 1;
Map Location: chromosome:9
GO function: phosphatidate phosphatase activity (IEA)
GO process: phospholipid dephosphorylation (IEA)
GO component: membrane (IEA)
Domains: Phosphatidate phosphatase PPAPDC1A/PPAPDC1B; Phosphatidic acid phosphatase type 2/haloperoxidase